Curated chemical-gene interactions, Comparative Toxicogenomics Database (part 13 of 14)
Organism: Homo sapiens

- [Endosulfan co-treated with the compound] results in decreased expression of SULT2A1 mRNA (PMID 26159488)
- Oxygen deficiency promotes the reaction [the compound results in increased expression of SULT2A1 mRNA] (PMID 33811995)
- Cycloheximide inhibits the reaction [the compound results in increased expression of SULT2B1 mRNA] (PMID 11007951)
- Cycloheximide inhibits the reaction [the compound results in decreased expression of SUPT4H1 mRNA] (PMID 11007951)
- [Estradiol co-treated with the compound] results in decreased expression of SUSD4 mRNA (PMID 19619570)
- [Estradiol co-treated with the compound] results in decreased expression of SYBU mRNA (PMID 19619570)
- [the compound co-treated with Cycloheximide] results in increased expression of SYNPO mRNA (PMID 19684285)
- [Estradiol co-treated with the compound] results in increased expression of TACC1 mRNA (PMID 19619570)
- [the compound co-treated with 2-methyl-2H-pyrazole-3-carboxylic acid (2-methyl-4-o-tolylazophenyl)amide] results in decreased expression of TAPBPL mRNA (PMID 29704546)
- [Estradiol co-treated with the compound] results in increased expression of TBC1D1 mRNA (PMID 19619570)
- [the compound co-treated with 2-methyl-2H-pyrazole-3-carboxylic acid (2-methyl-4-o-tolylazophenyl)amide] results in decreased expression of TBC1D3D mRNA (PMID 29704546)
- [Estradiol co-treated with the compound] results in increased expression of TBC1D9 mRNA (PMID 19619570)
- [the compound co-treated with 2-methyl-2H-pyrazole-3-carboxylic acid (2-methyl-4-o-tolylazophenyl)amide] results in decreased expression of TBX18 mRNA (PMID 29704546)
- [Estradiol co-treated with the compound] results in increased expression of TCIM mRNA (PMID 19619570)
- [the compound co-treated with 2-methyl-2H-pyrazole-3-carboxylic acid (2-methyl-4-o-tolylazophenyl)amide] results in increased expression of TCIM mRNA (PMID 29704546)
- [Estradiol co-treated with the compound] results in decreased expression of TENM3 mRNA (PMID 19619570)
- [Estradiol co-treated with the compound] results in increased expression of TENM4 mRNA (PMID 19619570)
- [Endosulfan co-treated with the compound] results in increased expression of TENT5C mRNA (PMID 26159488)
- [the compound co-treated with Estradiol] results in increased activity of TERT protein (PMID 16327978)
- [the compound co-treated with Estradiol] results in increased expression of TERT mRNA (PMID 16327978)
- [Estradiol co-treated with the compound] results in decreased expression of TES mRNA (PMID 19619570)
- [the compound co-treated with 2-methyl-2H-pyrazole-3-carboxylic acid (2-methyl-4-o-tolylazophenyl)amide] results in decreased expression of TFAMP1 mRNA (PMID 29704546)
- the compound inhibits the reaction [Estradiol results in increased expression of TFF1 mRNA] (PMID 10620335, 12473173, 19416221)
- the compound inhibits the reaction [Estradiol results in increased secretion of TFF1 protein] (PMID 8168101)
- [Estradiol co-treated with the compound] results in increased expression of TFF3 mRNA (PMID 19619570)
- [Estradiol co-treated with the compound] results in increased expression of TFPI mRNA (PMID 19619570)
- [Estradiol co-treated with the compound] results in decreased expression of TFPI2 mRNA (PMID 19619570)
- 3'-methoxy-4'-nitroflavone inhibits the reaction [the compound results in increased expression of TGFA mRNA] (PMID 12668121)
- batimastat inhibits the reaction [the compound results in increased secretion of TGFA protein] (PMID 27117977)
- [Estradiol co-treated with the compound] results in increased expression of TGFA mRNA (PMID 19619570)
- [Estradiol co-treated with the compound] results in decreased expression of TGFB2 mRNA (PMID 19619570)
- [Estradiol co-treated with the compound] results in increased expression of TGFBI mRNA (PMID 19619570)
- Resveratrol inhibits the reaction [the compound results in increased expression of TGM1 mRNA] (PMID 16985168)
- 7-ketocholesterol inhibits the reaction [the compound results in increased expression of TGM2 mRNA] (PMID 16480812)
- Butyrates inhibits the reaction [the compound inhibits the reaction [Tretinoin results in increased expression of TGM2 mRNA]] (PMID 10910994)
- [Estradiol co-treated with the compound] results in decreased expression of TGM2 mRNA (PMID 19619570)
- the compound inhibits the reaction [4-(2-(5,6,7,8-tetrahydro-5,5,8,8-tetramethyl-2-naphthalenyl)-1-propenyl)benzoic acid results in increased expression of TGM2 mRNA] (PMID 10910994)
- the compound inhibits the reaction [Tretinoin results in increased expression of TGM2 mRNA] (PMID 10910994, 12075115)
- Resveratrol inhibits the reaction [the compound results in increased expression of TGM3 mRNA] (PMID 16985168)
- Cycloheximide inhibits the reaction [the compound results in decreased expression of THBD mRNA] (PMID 11007951)
- [Estradiol co-treated with the compound] results in increased expression of THBD mRNA (PMID 19619570)
- [Estradiol co-treated with the compound] results in decreased expression of THBS1 mRNA (PMID 19619570)
- Cycloheximide inhibits the reaction [the compound results in decreased expression of THY1 mRNA] (PMID 11007951)
- [Estradiol co-treated with the compound] results in decreased expression of TIAM1 mRNA (PMID 19619570)
- [Estradiol co-treated with the compound] results in decreased expression of TIMP3 mRNA (PMID 19619570)
- [Estradiol co-treated with the compound] results in decreased expression of TIMP4 mRNA (PMID 19619570)
- 2-methyl-2H-pyrazole-3-carboxylic acid (2-methyl-4-o-tolylazophenyl)amide inhibits the reaction [the compound results in increased expression of TIPARP mRNA] (PMID 23625689, 29738842)
- [Estradiol co-treated with the compound] results in increased expression of TIPARP mRNA (PMID 19619570)
- TIPARP gene SNP affects the susceptibility to the compound (PMID 25975270)
- TIPARP protein results in decreased susceptibility to the compound (PMID 25975270)
- [the compound co-treated with Cycloheximide] results in increased expression of TM7SF3 mRNA (PMID 19684285)
- [the compound co-treated with 2-methyl-2H-pyrazole-3-carboxylic acid (2-methyl-4-o-tolylazophenyl)amide] results in decreased expression of TMEM120B mRNA (PMID 29704546)
- [the compound co-treated with 2-methyl-2H-pyrazole-3-carboxylic acid (2-methyl-4-o-tolylazophenyl)amide] results in decreased expression of TMEM156 mRNA (PMID 29704546)
- [the compound co-treated with 2-methyl-2H-pyrazole-3-carboxylic acid (2-methyl-4-o-tolylazophenyl)amide] results in increased expression of TMEM167B mRNA (PMID 29704546)
- [the compound co-treated with 2-methyl-2H-pyrazole-3-carboxylic acid (2-methyl-4-o-tolylazophenyl)amide] results in decreased expression of TMEM168 mRNA (PMID 29704546)
- [Triiodothyronine co-treated with the compound] results in increased expression of TMEM184B mRNA (PMID 14761676)
- [the compound co-treated with Cycloheximide] results in increased expression of TMEM263 mRNA (PMID 19684285)
- [Estradiol co-treated with the compound] results in decreased expression of TMEM45A mRNA (PMID 19619570)
- [Estradiol co-treated with the compound] results in increased expression of TMPRSS2 mRNA (PMID 19619570)
- [Estradiol co-treated with the compound] results in decreased expression of TMPRSS3 mRNA (PMID 19619570)
- [Estradiol co-treated with the compound] results in increased expression of TMPRSS4 mRNA (PMID 19619570)
- [the compound co-treated with 2-methyl-2H-pyrazole-3-carboxylic acid (2-methyl-4-o-tolylazophenyl)amide] results in decreased expression of TNC mRNA (PMID 29704546)
- 13-hydroxy-10-oxo-11-octadecenoic acid inhibits the reaction [the compound results in increased expression of TNF mRNA] (PMID 20865247)
- 2-(2-amino-3-methoxyphenyl)-4H-1-benzopyran-4-one inhibits the reaction [the compound results in increased expression of TNF mRNA] (PMID 17934341)
- 2-(2-amino-3-methoxyphenyl)-4H-1-benzopyran-4-one inhibits the reaction [the compound results in increased secretion of TNF protein] (PMID 17934341)
- 4-((3-bromophenyl)amino)-6,7-dimethoxyquinazoline inhibits the reaction [the compound results in increased expression of TNF mRNA] (PMID 17934341)
- 4-((3-bromophenyl)amino)-6,7-dimethoxyquinazoline inhibits the reaction [the compound results in increased secretion of TNF protein] (PMID 17934341)
- alpha-naphthoflavone inhibits the reaction [the compound results in increased expression of TNF mRNA] (PMID 17934341)
- alpha-naphthoflavone inhibits the reaction [the compound results in increased secretion of TNF protein] (PMID 17934341)
- Genistein inhibits the reaction [the compound results in increased expression of TNF mRNA] (PMID 17934341)
- Genistein inhibits the reaction [the compound results in increased secretion of TNF protein] (PMID 17934341)
- [Estradiol co-treated with the compound] results in increased expression of TNFRSF11B mRNA (PMID 19619570)
- [the compound co-treated with Cycloheximide] results in decreased expression of TNFRSF11B mRNA (PMID 19684285)
- [Estradiol co-treated with the compound] results in decreased expression of TNFRSF21 mRNA (PMID 19619570)
- Cycloheximide inhibits the reaction [the compound results in increased expression of TNFRSF8 mRNA] (PMID 11007951)
- the compound promotes the reaction [Triiodothyronine results in increased expression of TNFRSF9 mRNA] (PMID 14761676)
- the compound promotes the reaction [Triiodothyronine results in increased expression of TNFRSF9 protein] (PMID 14761676)
- Cycloheximide inhibits the reaction [the compound results in decreased expression of TNFSF10 mRNA] (PMID 11007951)
- [Estradiol co-treated with the compound] results in increased expression of TNFSF10 mRNA (PMID 19619570)
- Cycloheximide inhibits the reaction [the compound results in decreased expression of TNFSF11 mRNA] (PMID 11007951)
- [Estradiol co-treated with the compound] results in decreased expression of TNIK mRNA (PMID 19619570)
- Cycloheximide inhibits the reaction [the compound results in increased expression of TNNC1 mRNA] (PMID 11007951)
- [[Defoliants, Chemical results in increased abundance of Agent Orange] which results in increased abundance of the compound] which results in decreased methylation of TNRC18 gene (PMID 33849548)
- [Estradiol co-treated with the compound] results in increased expression of TNS3 mRNA (PMID 19619570)
- [the compound co-treated with 2-methyl-2H-pyrazole-3-carboxylic acid (2-methyl-4-o-tolylazophenyl)amide] results in decreased expression of TOE1 mRNA (PMID 29704546)
- [the compound co-treated with 2-methyl-2H-pyrazole-3-carboxylic acid (2-methyl-4-o-tolylazophenyl)amide] results in decreased expression of TONSL mRNA (PMID 29704546)
- [Estradiol co-treated with the compound] results in increased expression of TOX3 mRNA (PMID 19619570)
- 2-methyl-2H-pyrazole-3-carboxylic acid (2-methyl-4-o-tolylazophenyl)amide results in decreased susceptibility to [the compound results in decreased susceptibility to [1-nitropyrene results in increased expression of TP53 protein]] (PMID 22044530)
- 3'-methoxy-4'-nitroflavone inhibits the reaction [the compound results in decreased expression of TP53 mRNA] (PMID 17070097)
- 3'-methoxy-4'-nitroflavone inhibits the reaction [the compound results in decreased expression of TP53 protein] (PMID 17070097)
- fostriecin promotes the reaction [the compound promotes the reaction [Benzo(a)pyrene results in increased expression of TP53 protein]] (PMID 24954032)
- Okadaic Acid affects the reaction [the compound promotes the reaction [Benzo(a)pyrene results in increased expression of TP53 protein]] (PMID 24954032)
- Okadaic Acid inhibits the reaction [the compound promotes the reaction [Benzo(a)pyrene affects the localization of TP53 protein]] (PMID 24954032)
- [the compound co-treated with Oxygen deficiency] results in decreased expression of TP53 mRNA (PMID 19578757)
- [the compound co-treated with Oxygen deficiency] results in decreased expression of TP53 protein (PMID 19578757)
- the compound inhibits the reaction [Etoposide results in increased acetylation of TP53 protein] (PMID 20299546)
- the compound inhibits the reaction [Etoposide results in increased phosphorylation of and results in increased activity of TP53 protein] (PMID 20299546)
- the compound promotes the reaction [Benzo(a)pyrene affects the localization of and results in increased expression of TP53 protein] (PMID 24954032)
- the compound promotes the reaction [dibenzo(a,l)pyrene affects the localization of and results in increased expression of TP53 protein] (PMID 24954032)
- the compound results in decreased susceptibility to [1-nitropyrene results in increased expression of TP53 protein] (PMID 22044530)
- the compound results in decreased susceptibility to [1-nitropyrene results in increased expression of TP53 protein modified form] (PMID 22044530)
- the compound results in decreased susceptibility to [nutlin 3 results in increased susceptibility to [1-nitropyrene results in increased expression of TP53 protein]] (PMID 22044530)
- the compound results in decreased susceptibility to [nutlin 3 results in increased susceptibility to [1-nitropyrene results in increased expression of TP53 protein modified form]] (PMID 22044530)
- [the compound co-treated with 2-methyl-2H-pyrazole-3-carboxylic acid (2-methyl-4-o-tolylazophenyl)amide] results in decreased expression of TP53I11 mRNA (PMID 29704546)
- [Estradiol co-treated with the compound] results in decreased expression of TP63 mRNA (PMID 19619570)
- [Estradiol co-treated with the compound] results in decreased expression of TPD52L1 mRNA (PMID 19619570)
- 2-methyl-2H-pyrazole-3-carboxylic acid (2-methyl-4-o-tolylazophenyl)amide inhibits the reaction [the compound results in decreased expression of TPI1 mRNA] (PMID 23152189)
- alpha-naphthoflavone inhibits the reaction [the compound results in decreased expression of TPI1 mRNA] (PMID 23152189)
- [Estradiol co-treated with the compound] results in increased expression of TPK1 mRNA (PMID 19619570)
- [the compound co-treated with 2-methyl-2H-pyrazole-3-carboxylic acid (2-methyl-4-o-tolylazophenyl)amide] results in increased expression of TPM1 mRNA (PMID 29704546)
- the compound promotes the reaction [Triiodothyronine results in increased expression of TRAF1 mRNA] (PMID 14761676)
- the compound promotes the reaction [Triiodothyronine results in increased expression of TRAF1 protein] (PMID 14761676)
- [Estradiol co-treated with the compound] results in increased expression of TRAM2 mRNA (PMID 19619570)
- [Estradiol co-treated with the compound] results in increased expression of TRGC1 mRNA (PMID 19619570)
- [Estradiol co-treated with the compound] results in increased expression of TRGC2 mRNA (PMID 19619570)
- [Estradiol co-treated with the compound] results in increased expression of TRIM14 mRNA (PMID 19619570)
- [the compound co-treated with 2-methyl-2H-pyrazole-3-carboxylic acid (2-methyl-4-o-tolylazophenyl)amide] results in decreased expression of TRIM3 mRNA (PMID 29704546)
- [the compound co-treated with 2-methyl-2H-pyrazole-3-carboxylic acid (2-methyl-4-o-tolylazophenyl)amide] results in increased expression of TRIM9 mRNA (PMID 29704546)
- TRIP11 protein affects the susceptibility to the compound (PMID 15485806)
- [the compound co-treated with 2-methyl-2H-pyrazole-3-carboxylic acid (2-methyl-4-o-tolylazophenyl)amide] results in decreased expression of TRK-TTT3-5 mRNA (PMID 29704546)
- Endosulfan inhibits the reaction [the compound results in increased expression of TRPV6 mRNA] (PMID 26159488)
- [the compound co-treated with 2-methyl-2H-pyrazole-3-carboxylic acid (2-methyl-4-o-tolylazophenyl)amide] results in increased expression of TSC22D3 mRNA (PMID 29704546)
- [Estradiol co-treated with the compound] results in increased expression of TTC12 mRNA (PMID 19619570)
- [Estradiol co-treated with the compound] results in decreased expression of TUBA4A mRNA (PMID 19619570)
- Cycloheximide inhibits the reaction [the compound results in decreased expression of TUBGCP3 mRNA] (PMID 11007951)
- TXN protein results in decreased susceptibility to the compound (PMID 11462148)
- [Estradiol co-treated with the compound] results in decreased expression of TXNIP mRNA (PMID 19619570)
- the compound inhibits the reaction [Estradiol results in increased expression of TYMS mRNA] (PMID 11179685)
- [the compound results in increased activity of TYR protein] which results in increased abundance of Melanins (PMID 20973933)
- the compound inhibits the reaction [Estradiol results in increased expression of UBB mRNA] (PMID 11179685)
- Endosulfan inhibits the reaction [the compound results in increased expression of UBE2U mRNA] (PMID 26159488)
- [the compound co-treated with 2-methyl-2H-pyrazole-3-carboxylic acid (2-methyl-4-o-tolylazophenyl)amide] results in decreased expression of UCN mRNA (PMID 29704546)
- [Estradiol co-treated with the compound] results in increased expression of UGCG mRNA (PMID 19619570)
- [Estradiol co-treated with the compound] results in decreased expression of UGDH mRNA (PMID 19619570)
- Butyric Acid promotes the reaction [the compound results in increased expression of UGT1A1 mRNA] (PMID 31621310)
- Oxygen deficiency promotes the reaction [the compound results in increased expression of UGT1A1 mRNA] (PMID 33811995)
- Sodium Acetate promotes the reaction [the compound results in increased expression of UGT1A1 mRNA] (PMID 31621310)
- sodium propionate promotes the reaction [the compound results in increased expression of UGT1A1 mRNA] (PMID 31621310)
- [the compound co-treated with Rifampin] results in increased expression of UGT1A1 mRNA (PMID 29162470)
- the compound results in increased expression of and results in increased activity of UGT1A1 protein (PMID 12566446)
- UGT1A1 protein results in increased glucuronidation of the compound metabolite (PMID 15258113)
- UGT1A4 promoter SNP affects the susceptibility to the compound (PMID 18433817)
- Oxygen deficiency inhibits the reaction [the compound results in increased expression of UGT1A6 mRNA] (PMID 33811995)
- UGT1A9 protein results in increased glucuronidation of the compound metabolite (PMID 15258113)
- [Estradiol co-treated with the compound] results in decreased expression of UGT2B15 mRNA (PMID 19619570)
- [Endosulfan co-treated with the compound] results in decreased expression of UGT2B17 mRNA (PMID 26159488)
- [Estradiol co-treated with the compound] results in decreased expression of UGT2B17 mRNA (PMID 19619570)
- UGT2B7 protein results in increased glucuronidation of the compound metabolite (PMID 15258113)
- [the compound co-treated with 2-methyl-2H-pyrazole-3-carboxylic acid (2-methyl-4-o-tolylazophenyl)amide] results in increased expression of ULBP1 mRNA (PMID 29704546)
- [the compound co-treated with 2-methyl-2H-pyrazole-3-carboxylic acid (2-methyl-4-o-tolylazophenyl)amide] results in decreased expression of UMAD1 mRNA (PMID 29704546)
- [Estradiol co-treated with the compound] results in increased expression of UPK1A mRNA (PMID 19619570)
- [Estradiol co-treated with the compound] results in increased expression of UPK2 mRNA (PMID 19619570)
- [Estradiol co-treated with the compound] results in increased expression of UPK3B mRNA (PMID 19619570)
- [Estradiol co-treated with the compound] results in increased expression of USP18 mRNA (PMID 19619570)
- [Triiodothyronine co-treated with the compound] results in decreased expression of UTP20 mRNA (PMID 14761676)
- [the compound co-treated with 2-methyl-2H-pyrazole-3-carboxylic acid (2-methyl-4-o-tolylazophenyl)amide] results in decreased expression of VAPA mRNA (PMID 29704546)
- Genistein inhibits the reaction [the compound results in increased phosphorylation of VAV1 protein] (PMID 20561557)
- [Estradiol co-treated with the compound] results in decreased expression of VAV3 mRNA (PMID 19619570)
- [Endosulfan co-treated with the compound] results in increased expression of VDR mRNA (PMID 26159488)
- 13-hydroxy-10-oxo-11-octadecenoic acid inhibits the reaction [the compound results in increased expression of VEGFA mRNA] (PMID 20865247)
- 2-aminoethoxydiphenyl borate inhibits the reaction [the compound results in increased expression of VEGFA mRNA] (PMID 18388244)
- 3'-methoxy-4'-nitroflavone inhibits the reaction [the compound results in increased expression of VEGFA mRNA] (PMID 18388244)
- AG 1879 inhibits the reaction [the compound results in increased expression of VEGFA mRNA] (PMID 18388244)
- alpha-naphthoflavone inhibits the reaction [the compound results in increased expression of VEGFA protein] (PMID 19182260)
- arachidonyltrifluoromethane inhibits the reaction [the compound results in increased expression of VEGFA mRNA] (PMID 19162293)
- aurapten inhibits the reaction [the compound results in increased expression of VEGFA mRNA] (PMID 20865247)
- EGTA acetoxymethyl ester inhibits the reaction [the compound results in increased expression of VEGFA mRNA] (PMID 18388244)
- methyl arachidonylfluorophosphonate inhibits the reaction [the compound results in increased expression of VEGFA mRNA] (PMID 18388244, 18938131)
- [Nifedipine co-treated with 2-aminoethoxydiphenyl borate] inhibits the reaction [the compound results in increased expression of VEGFA mRNA] (PMID 18938131)
- Nifedipine inhibits the reaction [the compound results in increased expression of VEGFA mRNA] (PMID 18388244, 19162293)
- [the compound co-treated with Oxygen deficiency] results in increased expression of VEGFA mRNA (PMID 18072750)
- zerumbone inhibits the reaction [the compound results in increased expression of VEGFA mRNA] (PMID 20865247)
- Cycloheximide inhibits the reaction [the compound results in decreased expression of VEGFD mRNA] (PMID 11007951)
- 2-(2-amino-3-methoxyphenyl)-4H-1-benzopyran-4-one inhibits the reaction [the compound results in increased expression of VIM protein] (PMID 26971374)
- 2-methyl-2H-pyrazole-3-carboxylic acid (2-methyl-4-o-tolylazophenyl)amide inhibits the reaction [the compound results in increased expression of VIM protein] (PMID 26971374)
- RTKI cpd inhibits the reaction [the compound results in increased expression of VIM protein] (PMID 26971374)
- SB 203580 inhibits the reaction [the compound results in increased expression of VIM protein] (PMID 26971374)
- [Estradiol co-treated with the compound] results in increased expression of VIPR1 mRNA (PMID 19619570)
- Cycloheximide inhibits the reaction [the compound results in decreased expression of VLDLR mRNA] (PMID 11007951)
- [the compound co-treated with 2-methyl-2H-pyrazole-3-carboxylic acid (2-methyl-4-o-tolylazophenyl)amide] results in increased expression of VLDLR mRNA (PMID 29704546)
- Cycloheximide inhibits the reaction [the compound results in decreased expression of VSNL1 mRNA] (PMID 11007951)
- [Estradiol co-treated with the compound] results in increased expression of VTCN1 mRNA (PMID 19619570)
- [the compound co-treated with 2-methyl-2H-pyrazole-3-carboxylic acid (2-methyl-4-o-tolylazophenyl)amide] results in increased expression of WDR33 mRNA (PMID 29704546)
- [the compound co-treated with 2-methyl-2H-pyrazole-3-carboxylic acid (2-methyl-4-o-tolylazophenyl)amide] results in increased expression of WDR5B mRNA (PMID 29704546)
- [the compound co-treated with 2-methyl-2H-pyrazole-3-carboxylic acid (2-methyl-4-o-tolylazophenyl)amide] results in decreased expression of WDR74 mRNA (PMID 29704546)
- [Endosulfan co-treated with the compound] results in increased expression of WDR76 mRNA (PMID 26159488)
- [Estradiol co-treated with the compound] results in increased expression of WNT5A mRNA (PMID 19619570)
- [Estradiol co-treated with the compound] results in increased expression of WSB1 mRNA (PMID 19619570)
- [the compound co-treated with 2-methyl-2H-pyrazole-3-carboxylic acid (2-methyl-4-o-tolylazophenyl)amide] results in increased expression of WSCD1 mRNA (PMID 29704546)
- WWTR1 affects the susceptibility to the compound (PMID 31536130)
- [the compound co-treated with Mitomycin co-treated with Oxygen deficiency] affects the activity of XDH protein (PMID 16226770)
- [the compound co-treated with Oxygen deficiency] results in decreased activity of XDH protein (PMID 16226770)
- [the compound co-treated with 2-methyl-2H-pyrazole-3-carboxylic acid (2-methyl-4-o-tolylazophenyl)amide] results in increased expression of XK mRNA (PMID 29704546)
- [Endosulfan co-treated with the compound] results in increased expression of XRCC2 mRNA (PMID 26159488)
- the compound inhibits the reaction [Estradiol results in increased expression of XRCC6 mRNA] (PMID 11179685)
- [the compound co-treated with Cycloheximide] results in increased expression of YAP1 mRNA (PMID 19684285)
- YAP1 affects the susceptibility to the compound (PMID 31536130)
- [Estradiol co-treated with the compound] results in decreased expression of ZBTB10 mRNA (PMID 19619570)
- [the compound co-treated with 2-methyl-2H-pyrazole-3-carboxylic acid (2-methyl-4-o-tolylazophenyl)amide] results in increased expression of ZC3H12A mRNA (PMID 29704546)
- [the compound co-treated with 2-methyl-2H-pyrazole-3-carboxylic acid (2-methyl-4-o-tolylazophenyl)amide] results in decreased expression of ZNF296 mRNA (PMID 29704546)
- [Triiodothyronine co-treated with the compound] results in decreased expression of ZNF3 mRNA (PMID 14761676)
- [Estradiol co-treated with the compound] results in decreased expression of ZNF365 mRNA (PMID 19619570)
- [the compound co-treated with 2-methyl-2H-pyrazole-3-carboxylic acid (2-methyl-4-o-tolylazophenyl)amide] results in decreased expression of ZNF503 mRNA (PMID 29704546)
- [the compound co-treated with 2-methyl-2H-pyrazole-3-carboxylic acid (2-methyl-4-o-tolylazophenyl)amide] results in increased expression of ZNF543 mRNA (PMID 29704546)
- [the compound co-treated with 2-methyl-2H-pyrazole-3-carboxylic acid (2-methyl-4-o-tolylazophenyl)amide] results in increased expression of ZNF558 mRNA (PMID 29704546)
- [the compound co-treated with 2-methyl-2H-pyrazole-3-carboxylic acid (2-methyl-4-o-tolylazophenyl)amide] results in decreased expression of ZNF586 mRNA (PMID 29704546)
- [the compound co-treated with 2-methyl-2H-pyrazole-3-carboxylic acid (2-methyl-4-o-tolylazophenyl)amide] results in decreased expression of ZNF611 mRNA (PMID 29704546)
- [the compound co-treated with 2-methyl-2H-pyrazole-3-carboxylic acid (2-methyl-4-o-tolylazophenyl)amide] results in decreased expression of ZNF672 mRNA (PMID 29704546)
- [the compound co-treated with 2-methyl-2H-pyrazole-3-carboxylic acid (2-methyl-4-o-tolylazophenyl)amide] results in increased expression of ZNF680 mRNA (PMID 29704546)
- [the compound co-treated with 2-methyl-2H-pyrazole-3-carboxylic acid (2-methyl-4-o-tolylazophenyl)amide] results in decreased expression of ZNF689 mRNA (PMID 29704546)
- [the compound co-treated with 2-methyl-2H-pyrazole-3-carboxylic acid (2-methyl-4-o-tolylazophenyl)amide] results in decreased expression of ZNF696 mRNA (PMID 29704546)
- [the compound co-treated with 2-methyl-2H-pyrazole-3-carboxylic acid (2-methyl-4-o-tolylazophenyl)amide] results in decreased expression of ZNF705G mRNA (PMID 29704546)
- [the compound co-treated with 2-methyl-2H-pyrazole-3-carboxylic acid (2-methyl-4-o-tolylazophenyl)amide] results in decreased expression of ZNF707 mRNA (PMID 29704546)
- [Estradiol co-treated with the compound] results in decreased expression of ZNF750 mRNA (PMID 19619570)
- [the compound co-treated with 2-methyl-2H-pyrazole-3-carboxylic acid (2-methyl-4-o-tolylazophenyl)amide] results in decreased expression of ZNF77 mRNA (PMID 29704546)
- [the compound co-treated with 2-methyl-2H-pyrazole-3-carboxylic acid (2-methyl-4-o-tolylazophenyl)amide] results in decreased expression of ZNF770 mRNA (PMID 29704546)
- [the compound co-treated with 2-methyl-2H-pyrazole-3-carboxylic acid (2-methyl-4-o-tolylazophenyl)amide] results in decreased expression of ZNF773 mRNA (PMID 29704546)
- [the compound co-treated with 2-methyl-2H-pyrazole-3-carboxylic acid (2-methyl-4-o-tolylazophenyl)amide] results in decreased expression of ZNF777 mRNA (PMID 29704546)
- [the compound co-treated with 2-methyl-2H-pyrazole-3-carboxylic acid (2-methyl-4-o-tolylazophenyl)amide] results in decreased expression of ZNF787 mRNA (PMID 29704546)
- [the compound co-treated with 2-methyl-2H-pyrazole-3-carboxylic acid (2-methyl-4-o-tolylazophenyl)amide] results in decreased expression of ZNF800 mRNA (PMID 29704546)
- [the compound co-treated with 2-methyl-2H-pyrazole-3-carboxylic acid (2-methyl-4-o-tolylazophenyl)amide] results in decreased expression of ZNF827 mRNA (PMID 29704546)
- [the compound co-treated with 2-methyl-2H-pyrazole-3-carboxylic acid (2-methyl-4-o-tolylazophenyl)amide] results in increased expression of ZNF83 mRNA (PMID 29704546)
- [the compound co-treated with 2-methyl-2H-pyrazole-3-carboxylic acid (2-methyl-4-o-tolylazophenyl)amide] results in increased expression of ZNF91 mRNA (PMID 29704546)
- [the compound co-treated with 2-methyl-2H-pyrazole-3-carboxylic acid (2-methyl-4-o-tolylazophenyl)amide] results in decreased expression of ZNHIT2 mRNA (PMID 29704546)
- [the compound co-treated with 2-methyl-2H-pyrazole-3-carboxylic acid (2-methyl-4-o-tolylazophenyl)amide] results in decreased expression of ZNHIT6 mRNA (PMID 29704546)
- [the compound co-treated with 2-methyl-2H-pyrazole-3-carboxylic acid (2-methyl-4-o-tolylazophenyl)amide] results in increased expression of ZP3 mRNA (PMID 29704546)
- [the compound co-treated with 2-methyl-2H-pyrazole-3-carboxylic acid (2-methyl-4-o-tolylazophenyl)amide] results in decreased expression of ZRSR2 mRNA (PMID 29704546)
- [the compound co-treated with 2-methyl-2H-pyrazole-3-carboxylic acid (2-methyl-4-o-tolylazophenyl)amide] results in decreased expression of ZSCAN16 mRNA (PMID 29704546)

Compound: Tetrachlorodibenzodioxin (MeSH D013749)
